DCAF8: innate immunity interactions
Curated in InnateDB. Organism: Homo sapiens.

- CUL4A physically associates with DCAF8 (WDR42A) (physical association). anti tag coimmunoprecipitation, epithelial cell, embryonic kidney cell line, PMID 21145461